Slc26a6 (MGI:MGI:2159728)
Organism: Mus musculus
Type: Gene Ontology causal activity model

Annotated activities:
- Slc26a6 has chloride transmembrane transporter activity [PMID 11459928]
- Slc26a6 has chloride:bicarbonate antiporter activity [PMID 11842009]
- Slc26a6 has formate transmembrane transporter activity [PMID 11459928]
- Slc26a6 acts causally upstream of or within bicarbonate transport (occurs in pancreas; occurs in pancreatic ductal cell) [PMID 19033647]
- Slc26a6 acts causally upstream of or within chloride transport [PMID 11842009]
- Slc26a6 acts causally upstream of or within formate transport [PMID 11459928]
- Slc26a6 acts causally upstream of or within bicarbonate transport [PMID 11842009]
Other statements:
- Slc26a6 (located in membrane) [PMID 11842009]
- Slc26a6 (located in plasma membrane) [PMID 11459928]